Dihydroshikonofuran
KEGG compound C18135

Properties
* Formula: C16H20O3
* Exact mass: 260.1412
* Mol weight: 260.33

Reactions
* Geranylhydroquinone <=> Dihydroshikonofuran (R09045)
* Dihydroshikonofuran <=> Dihydroechinofuran (R09046)

Pathways
* Ubiquinone and other terpenoid-quinone biosynthesis (map00130)

Cross-references
* PubChem: 96024352
* ChEBI: 81532
